OptFlux repository model iLB1027: beta-Alanine metabolism
Organism: an organism that the file does not name
1 reaction and 1 gene.
The model file names no subsystems; reactions are grouped by the subsystem or pathway that their identifiers have in BiGG, VMH, KEGG or MetaCyc, so a group may be only a fragment of its pathway.

1. beta-Aminopropion-aldehyde:NAD+ oxidoreductase
   NAD+ + H2O + beta-Aminopropion aldehyde => beta-Alanine + 2 H+ + NADH  (cytoplasm)
   Genes: G_301160